25-hydroxycholest-4-en-3-one (cpd38992) in ModelSEED biochemistry

formula C27H44O2, charge 0; SMILES C[C@H](CCCC(C)(C)O)[C@H]1CC[C@H]2[C@@H]3CC=C4CC(=O)CC[C@]4(C)[C@H]3CC[C@]12C; InChIKey YOVSOZLKHUAKFF-REEZCCHISA-N

Synonyms: 25-hydroxy-4-cholesten-3-one; cholest-4-en-25-ol-3-one

MetaCyc CPD-23331; ChEBI 155845

Formed in:
- H2O + Cholestenone + Sulfur-Acceptors <=> 2 H+ + Donor-H2 + 25-hydroxycholest-4-en-3-one (rxn55906)
- H2O + Cholestenone + Acceptor <=> Donor-H2 + 25-hydroxycholest-4-en-3-one (rxn58963)
Consumed in:
- 25-hydroxycholest-4-en-3-one <=> (25R)-26-hydroxycholest-4-en-3-one (rxn58952)
- Acceptor + 25-hydroxycholest-4-en-3-one <=> Donor-H2 + 25-hydroxycholest-1,4-dien-3-one (rxn60048)